Organism: Roseiflexus sp. RS-1
Source: RegPrecise 3
Regulator type: Transcription factor
Regulation mode: repressor
Size: 13 genes in 10 operons
Method: comparative genomics reconstruction; positions are relative to the first gene's start codon

Regulated operons:
Operon Cagg_1574-Cagg_1573
  Site: TAGAACAAATGTTCGA at -135 (score 4.9)
  Cagg_1574 (RoseRS_3028): Conserved hypothetical protein
  Cagg_1573 (RoseRS_3029): Conserved hypothetical protein
Operon mutL
  Site: TCGCATACGTGTTCGC at -34 (score 4.4)
  mutL (RoseRS_4548): DNA mismatch repair protein MutL
Operon sbcC
  Site: ACGCGCATCTGTTCGA at -34 (score 4.2)
  sbcC (RoseRS_0905): Exonuclease SbcC
Operon mutS
  Site: TAGAACATCGGTACGA at -47 (score 4.7)
  mutS (RoseRS_3706): DNA mismatch repair protein MutS
Operon uvrA
  Site: TCGCACGTCTGTTCAT at -103 (score 4)
  uvrA (RoseRS_3438): Excinuclease ABC subunit A
Operon ssb
  Site: TGGAACATGCATGCTA at -115 (score 4.3)
  ssb (RoseRS_0828): Single-stranded DNA-binding protein
Operon ruvB
  Site: CCGCACACGTGTGCGG at -24 (score 4.7)
  ruvB (RoseRS_2425): Holliday junction DNA helicase RuvB
Operon Cagg_3684-gyrB
  Site: ACGAACACCCGTTCAC at -86 (score 4.1)
  Cagg_3684 (RoseRS_0046): Conserved hypothetical protein
  gyrB (RoseRS_0047): DNA gyrase subunit B (EC 5.99.1.3)
Operon recA-recX
  Sites: TAGCCCACTTGTGCGA at -137 (score 5); AAGAACCTTCGTGCTA at -120 (score 4.3)
  recA (RoseRS_3118): Recombinase A
  recX (RoseRS_3117): Regulatory protein RecX
Operon parB
  Site: CCGAACACCTGTGCAG at -40 (score 4.6)
  parB (RoseRS_2821): Chromosome partitioning protein ParB

Regulon: LexA regulon
Biological process: SOS response
Effector: DNA damage
Regulator family: LexA
Regulator locus tag: RoseRS_0427
Regulog: LexA - Chloroflexia
